Candidate Homo sapiens genes, from OCR of the figure and alias matching: NOD1, NOD2, ATG16L1, IL1B, TLR4, NLRP3, EIF2S1, CD4, CCR6

Caption: Microbiota-derived short-chain fatty acids (SCFAs) promote the maturation and expansion of Treg cells in the gut and exert profound anti-inflammatory effects, activating intestinal epithelial cells through PPAR-γ signaling to drive high oxygen-consuming metabolism. Salmonella use their virulence factors to trigger intestinal inflammation by depleting the action of commensal bacteria that produce (SCFAs), subsequently reducing the concentration of SCFAs and promoting Salmonella growth. Salmonella infantis infection activated both the NOD pathway and ER stress in vivo and in vitro, and Salmonella typhimurium augmented the inflammatory response by activating the TLR 4/NF-κB/NLRP 3 inflammasome signaling pathway (activation of which has also been linked to the inhibition of mitochondrial damage), which in turn reduced the expression levels of the tight junction proteins ZO-1, Occludin and Claudin-1. Salmonella infantis infection significantly increased the expression of ATG16L1 and IRGM in enterocytes, induced the accumulation of LC3 protein, which promotes autophagy, and utilized autophagy and ER stress to promote their immune escape and multiplication. CHOP is the most important pro-apoptotic transcription factor during endoplasmic reticulum stress because it activates caspase 3. CHOP is a key mediator of the maturation process of IL-1B via key mediator of caspase 1 activation, thereby inducing cell death in a mitochondria-dependent pathway. L. johnsonii modulates IRE 1A/CHOP and ATF 6A/CHOP signaling to abrogate ER stress-associated apoptosis, promotes ER homeostasis and autophagosome degradation, and inhibits overactivation of associated inflammatory signaling pathways, reduces overexpression of inflammatory cytokines, and contributes to the maintenance of tight junction integrity. In mesenteric lymph nodes, the proportion of CCR 6+ IFNγ+ T cells was elevated after stimulation by Salmonella infantis, and L. johnsonii L531 induced an increase in the proportion of CD 4+CCR 6+ T cells. Salmonella infantis attack decreased the percentage of CD 4− CCR 6 + T cells but increased the percentage of CCR 6− IFNγ+ T cells in peripheral blood. L531, Lactobacillus johnsonii L531. SCFA, short-chain fatty acids. Treg cell, regulatory T cell. S, Infantis. Salmonella Infantis. IL-6, Interleukin-6. IL-1B, interleukin-1B. ER stress, endoplasmic reticulum stress. CCR 6, CC-chemokine ligand
Paper: Unveiling the potential of Lactobacillus johnsonii in digestive diseases: a comprehensive review. Jinjie Zhou, et al. Front Microbiol. 2025;16(NA). PMC12354387, F1
Pathway figure: Unveiling the potential of Lactobacillus johnsonii in digestive diseases: a comprehensive review
